Organism: Streptococcus equi subsp. equi (strain 4047)

Sub-pathway: carbamoyl phosphate from L-arginine
Step 1 of 2: Arginine deiminase, gene arcA (SEQ_0597), UniProt C0MBK4, EC 3.5.3.6
  L-arginine + H2O = L-citrulline + NH4(+) [RHEA:19597]
  Location: Cytoplasm
  Evidence for the pathway: by sequence model
Step 2 of 2: Ornithine carbamoyltransferase, gene arcB (SEQ_0599), UniProt C0MBK6, EC 2.1.3.3
  carbamoyl phosphate + L-ornithine = L-citrulline + phosphate + H(+) [RHEA:19513]
  Location: Cytoplasm
  Function: Reversibly catalyzes the transfer of the carbamoyl group from carbamoyl phosphate (CP) to the N(epsilon) atom of ornithine (ORN) to produce L-citrulline.
  Evidence for the pathway: by sequence model

Pathway: L-arginine degradation via ADI pathway (amino-acid degradation) in Streptococcus equi subsp. equi (strain 4047).
